NAD(P)H dehydrogenase (quinone)
KEGG ortholog K23842
Symbol: lpdA
EC: 1.6.5.2

Genes in model organisms:
Mycobacterium tuberculosis H37Rv: lpdA
